Organism: Homo sapiens

Ligands in cell-cell communication lists:
1. (-)-alpha-Narcotine: listed by MetaLinksDB; metabolite binding; score 900
2. (±)-alpha-Narcotine: listed by MetaLinksDB; metabolite binding; score 900
3. 2-Ethylpyrazine: listed by MetaLinksDB; metabolite binding; score 900
4. AGT (Angiotensinogen): listed by NicheNet v1; predicted
5. APLN (Apelin): listed by NicheNet v1; predicted
6. Amygdalin: listed by MetaLinksDB; metabolite binding; score 918
7. Arbutin: listed by MetaLinksDB; metabolite binding; score 900
8. C5 (Complement C5): listed by NicheNet v1; predicted
9. CCL19 (C-C motif chemokine 19): listed by NicheNet v1; predicted
10. CCL20 (C-C motif chemokine 20): listed by NicheNet v1; predicted
11. CCL21 (C-C motif chemokine 21): listed by NicheNet v1; predicted
12. CCL25 (C-C motif chemokine 25): listed by NicheNet v1; predicted
13. CCL27 (C-C motif chemokine 27): listed by NicheNet v1; predicted
14. CCL28 (C-C motif chemokine 28): listed by NicheNet v1; predicted
15. CCL5 (C-C motif chemokine 5): listed by NicheNet v1; predicted
16. CORT (Cortistatin): listed by NicheNet v1; predicted
17. CXCL10 (C-X-C motif chemokine 10): listed by NicheNet v1; predicted
18. CXCL11 (C-X-C motif chemokine 11): listed by NicheNet v1; predicted
19. CXCL12 (Stromal cell-derived factor 1): listed by NicheNet v1; predicted
20. CXCL13 (C-X-C motif chemokine 13): listed by NicheNet v1; predicted
21. CXCL16 (C-X-C motif chemokine 16): listed by NicheNet v1; predicted
22. CXCL2 (C-X-C motif chemokine 2): listed by NicheNet v1; predicted
23. CXCL3 (C-X-C motif chemokine 3): listed by NicheNet v1; predicted
24. CXCL5 (C-X-C motif chemokine 5): listed by NicheNet v1; predicted
25. CXCL6 (C-X-C motif chemokine 6): listed by NicheNet v1; predicted
26. CXCL9 (C-X-C motif chemokine 9): listed by NicheNet v1; predicted
27. Coumarin: listed by MetaLinksDB; metabolite binding; score 900
28. GAL (Galanin peptides): listed by NicheNet v1; predicted
29. INSL5 (Insulin-like peptide INSL5): listed by NicheNet v1; predicted
30. Isohumulone A: listed by MetaLinksDB; metabolite binding; score 900
31. NPY (Pro-neuropeptide Y): listed by NicheNet v1; predicted
32. PDYN (Proenkephalin-B): listed by NicheNet v1; predicted
33. PENK (Proenkephalin-A): listed by NicheNet v1; predicted
34. PF4 (Platelet factor 4): listed by NicheNet v1; predicted
35. PMCH (Pro-MCH): listed by NicheNet v1; predicted
36. PNOC (Prepronociceptin): listed by NicheNet v1; predicted
37. POMC (Pro-opiomelanocortin): listed by NicheNet v1; predicted
38. PPBP (Platelet basic protein): listed by NicheNet v1; predicted
39. PPY (Pancreatic polypeptide prohormone): listed by NicheNet v1; predicted
40. PYY (Peptide YY): listed by NicheNet v1; predicted
41. Quassin: listed by MetaLinksDB; metabolite binding; score 900
42. RLN3 (Relaxin-3): listed by NicheNet v1; predicted
43. SAA1 (Serum amyloid A-1 protein): listed by NicheNet v1; predicted
44. SST (Somatostatin): listed by NicheNet v1; predicted

Receptor: TAS2R7
Protein name: Taste receptor type 2 member 7